Reaction: 3-methyl-2-oxobutanoate:NAD+ oxidoreductase (CoA-mehtylpropanoylating)
KEGG reaction R01210

[Equation]
3-Methyl-2-oxobutanoic acid + CoA + NAD+ <=> 2-Methylpropanoyl-CoA + CO2 + NADH + H+

[Compounds]
- NAD+ (C00003, C21H28N7O14P2)
- NADH (C00004, C21H29N7O14P2)
- CoA (C00010, C21H36N7O16P3S)
- CO2 (C00011, CO2)
- H+ (C00080, H)
- 3-Methyl-2-oxobutanoic acid (C00141, C5H8O3)
- 2-Methylpropanoyl-CoA (C00630, C25H42N7O17P3S)

[Substrate-product pairs]
- NAD+ / NADH (RC00001)
- CoA / 2-Methylpropanoyl-CoA (RC00004)
- 3-Methyl-2-oxobutanoic acid / 2-Methylpropanoyl-CoA (RC02856)

[Pathways]
- 2-Oxocarboxylic acid metabolism (map01210)

[Enzymes]
- branched-chain alpha-keto acid dehydrogenase system (EC 1.2.1.25)

[Orthologs]
- 2-oxoisovalerate dehydrogenase E1 component subunit alpha (BCKDHA, bkdA1, K00166): human BCKDHA; Arabidopsis AT1G21400, AT5G09300, AT5G34780
- 2-oxoisovalerate dehydrogenase E1 component subunit beta (BCKDHB, bkdA2, K00167): human BCKDHB; Arabidopsis BCDH_BETA1, DIN4
- dihydrolipoyl dehydrogenase (DLD, lpd, K00382): human DLD; budding yeast LPD1; Arabidopsis mtLPD1, LPD1, mtLPD2, AT4G16155; E. coli lpd
- 2-oxoisovalerate dehydrogenase E2 component (dihydrolipoyl transacylase) (DBT, bkdB, K09699): human DBT; Arabidopsis BCE2
- 2-oxoisovalerate dehydrogenase E1 component (bkdA, K11381)

[Comment]
- multienzyme system: ec 1.2.4.4, ec 2.3.1.168 and ec 1.8.1.4
- multi-step reaction (see R01701+R02662+R07618)

[Cross-references]
- RHEA: 14000
